One subsystem of Published model iMA945, a genome-scale metabolic model of an organism that the file does not name: 1 reaction.
The model file names no subsystems; reactions are grouped by the subsystem or pathway that their identifiers have in BiGG, VMH, KEGG or MetaCyc, so a group may be only a fragment of its pathway.

- coa + msa + nad → accoa + co2 + nadh in the cytoplasm. methylmalonate-semialdehyde dehydrogenase (malonic semialdehyde) (EC 1.2.1, 1.2.1.18, 1.2.1.27), no gene assigned.

Subsystem: Inositol Metabolism